RTS1 (SGD:S000005540)
GO-CAM causal activity model. Organism: Saccharomyces cerevisiae S288C.

Annotated activities:
- RTS1 has DNA binding [direct assay: PMID 31781172]
- RTS1 acts in septin ring disassembly [mutant phenotype: PMID 12636916]
- RTS1 acts in sister chromatid biorientation [genetic interaction: PMID 25236599]
- RTS1 acts in DNA repair [mutant phenotype: PMID 31781172]
- RTS1 acts in meiotic sister chromatid cohesion, centromeric [mutant phenotype: PMID 16541024]
- RTS1 acts in mitotic spindle orientation checkpoint signaling [genetic interaction: PMID 19605686]
- RTS1 acts in cellular bud neck septin ring organization [mutant phenotype: PMID 12636916]
- RTS1 acts in intracellular protein localization [mutant phenotype: PMID 19605686]
- RTS1 acts in establishment of protein localization to chromosome (input YCG1) [mutant phenotype: PMID 24945276]
- RTS1 acts in positive regulation of autophagosome assembly [genetic interaction: PMID 27973551]
- RTS1 acts in establishment of protein localization to chromosome (input SMC2) [mutant phenotype: PMID 24945276]
- RTS1 has protein phosphatase regulator activity [direct assay: PMID 9079645]
Other statements:
- RTS1 (located in cellular bud neck) [direct assay: PMID 12636916]
- RTS1 (located in cytoplasm) [high throughput direct assay: PMID 22842922]
- RTS1 (located in kinetochore) [direct assay: PMID 12636916]
- RTS1 (located in nucleus) [high throughput direct assay: PMID 22842922]
- RTS1 (located in spindle pole body) [direct assay: PMID 12388751]